RTG3, Rtg3p (Saccharomyces cerevisiae S288c)
============================================

Lipid-related gene in the LIPID MAPS Proteome Database (LMP007020). Gene ID 852171. UniProt P38165.

Synonyms: -
GO function: DNA binding (IEA); RNA polymerase II transcription factor binding (IPI); sequence-specific DNA binding RNA polymerase II transcription factor activity (IDA)
GO process: cellular response to oleic acid (IMP); mitochondria-nucleus signaling pathway (IDA); mitochondrion degradation (IMP); positive regulation of transcription from RNA polymerase II promoter (IDA); transcription factor import into nucleus (IMP); transcription from RNA polymerase II promoter (IDA)
GO component: cytoplasm (IDA); nucleus (IDA)
Domains: Myc-type, basic helix-loop-helix (bHLH) domain; TF_RTG3